1,2-propanediol degradation in Escherichia fergusonii (strain ATCC 35469 / DSM 13698 / CCUG 18766 / IAM 14443 / JCM 21226 / LMG 7866 / NBRC 102419 / NCTC 12128 / CDC 0568-73)

Class: Polyol metabolism

Member: Phosphate propanoyltransferase, gene pduL (EFER_2017), UniProt B7LTW5, EC 2.3.1.222
  propanoyl-CoA + phosphate = propanoyl phosphate + CoA [RHEA:28046]
  Cofactors: Zn(2+)
  Location: Bacterial microcompartment
Member: Propionate kinase, gene pduW (EFER_2027), UniProt B7LTX5, EC 2.7.2.15
  propanoate + ATP = propanoyl phosphate + ADP [RHEA:23148]
  Location: Cytoplasm
  Function: Works with phosphate acetyltransferase (pta) to capture exogenous propionate and regenerate propionyl-CoA during degradation of 1,2-propanediol (1,2-PD).
  Evidence for the pathway: curator inference
